Water Pollutants
Pimephales promelas, Comparative Toxicogenomics Database, MeSH D014873

Water Pollutants results in increased expression of mRNA:
- CYP11A, CYP19B, ESR1, FSHB, FSHR, HSD3B, KISS1R, LHB, LHR (PMID 22856545)
- CASP9, SOD1 (PMID 23022117)

Water Pollutants results in decreased expression of mRNA:
- AR, CYP19A1A, ESR1, ESR2, FSHR, GNRHR, LHR (PMID 22856545)

Water Pollutants results in increased expression of protein:
- CYP3A (PMID 23022117)

Interactions in context:
- Ozone inhibits the reaction [Water Pollutants results in increased expression of CASP9 mRNA] (PMID 23022117)
- Ozone inhibits the reaction [Water Pollutants results in increased expression of CYP11A mRNA] (PMID 22856545)
- [Ozone co-treated with Water Pollutants] results in decreased expression of CYP17 mRNA (PMID 22856545)
- [Ozone co-treated with Water Pollutants] results in increased expression of CYP17 mRNA (PMID 22856545)
- Ozone inhibits the reaction [Water Pollutants results in increased expression of CYP19B mRNA] (PMID 22856545)
- Ozone inhibits the reaction [Water Pollutants results in increased expression of CYP3A protein] (PMID 23022117)
- Ozone inhibits the reaction [Water Pollutants results in increased expression of ESR1 mRNA] (PMID 22856545)
- Ozone inhibits the reaction [Water Pollutants results in increased expression of FSHB mRNA] (PMID 22856545)
- Ozone inhibits the reaction [Water Pollutants results in increased expression of FSHR mRNA] (PMID 22856545)
- [Ozone co-treated with Water Pollutants] results in increased expression of GNRH2 mRNA (PMID 22856545)
- Ozone inhibits the reaction [Water Pollutants results in increased expression of HSD3B mRNA] (PMID 22856545)
- Ozone inhibits the reaction [Water Pollutants results in increased expression of KISS1R mRNA] (PMID 22856545)
- Ozone inhibits the reaction [Water Pollutants results in increased expression of LHB mRNA] (PMID 22856545)
- Ozone inhibits the reaction [Water Pollutants results in increased expression of LHR mRNA] (PMID 22856545)
- Ozone inhibits the reaction [Water Pollutants results in increased expression of SOD1 mRNA] (PMID 23022117)
